5alpha-cholesta-8,24-dien-3-one (cpd24507) in ModelSEED biochemistry

formula C27H42O, charge 0, mass 382.0; SMILES CC(C)=CCC[C@@H](C)[C@H]1CC[C@H]2C3=C(CC[C@]12C)[C@@]1(C)CCC(=O)C[C@@H]1CC3; InChIKey AUNLIRXIJAVBNM-ZSBATXSLSA-N

Synonyms: zymosterone

MetaCyc CPD-4581; ChEBI 52386

Formed in:
- 4alpha-carboxy-5alpha-cholesta-8,24-dien-3beta-ol + NAD-P-OR-NOP <=> CO2 + 5alpha-cholesta-8,24-dien-3-one + NADH-P-OR-NOP (rxn26959, EC 1.1.1.170)
- NADP + 4alpha-carboxy-5alpha-cholesta-8,24-dien-3beta-ol <=> NADPH + CO2 + 5alpha-cholesta-8,24-dien-3-one (rxn26960, EC 1.1.1.170)
- NAD + 4alpha-carboxy-5alpha-cholesta-8,24-dien-3beta-ol <=> NADH + CO2 + 5alpha-cholesta-8,24-dien-3-one (rxn26961, EC 1.1.1.170)
- 5alpha-cholesta-8,24-dien-3-one [inside] <=> 5alpha-cholesta-8,24-dien-3-one [outside] (rxn33719)
Consumed in:
- NADPH + H+ + 5alpha-cholesta-8,24-dien-3-one <=> NADP + Zymosterol (rxn26965, EC 1.1.1.270)